ER to Golgi Anterograde Transport

Organism: Homo sapiens
Source: Reactome R-HSA-199977; GO: endoplasmic reticulum to Golgi vesicle-mediated transport (GO:0006888)

Secretory cargo destined to be secreted or to arrive at the plasma membrane (PM) leaves the ER via distinct exit sites. This cargo is destined for the Golgi apparatus for further processing.
About 25% of the proteome may be exported from the ER in human cells. This cargo is recognized and concentrated into COPII vesicles, which range in size from 60-90 nm, and move cargo from the ER to the ERGIC. Soluble cargo in the ER lumen is concentrated into COPII vesicles through interaction with a receptor with the receptor subsequently recycled to the ER in COPI vesicles through retrograde traffic.
The ERGIC (ER-to-Golgi intermediate compartment, also known as vesicular-tubular clusters, VTCs) is a stable, biochemically distinct compartment located adjacent to ER exit sites.
Retrograde traffic makes use of microtubule-directed COPI-coated vesicles, carrying ER proteins and membrane back to the ER.
References, PMID: 11252894

Part of: Membrane Trafficking; Transport to the Golgi and subsequent modification
Child pathways:
- Cargo concentration in the ER
- COPI-mediated anterograde transport
- COPII-mediated vesicle transport

Genes (sub-pathways included) (137): ACTR10, ACTR1A, ANK1, ANK2, ANK3, ANKRD28, ARCN1, AREG, ARF1, ARF3, ARF4, ARF5, ARFGAP1, ARFGAP2, ARFGAP3, BET1, BET1L, CAPZA1, CAPZA2, CAPZA3, CAPZB, CD55, CD59, CNIH1, CNIH2, CNIH3, COG1, COG2, COG3, COG4, COG5, COG6, COG7, COG8, COL7A1, COPA, COPB1, COPB2, COPE, COPG1, COPG2, COPZ1, COPZ2, CSNK1D, CTSC, CTSZ, DCTN1, DCTN2, DCTN3, DCTN4, DCTN5, DCTN6, DYNC1H1, DYNC1I1, DYNC1I2, DYNC1LI1, DYNC1LI2, DYNLL1, DYNLL2, F5, F8, FOLR1, GBF1, GOLGA2, GOLGB1, GORASP1, GOSR1, GOSR2, GRIA1, INS, KDELR1, KDELR2, KDELR3, LMAN1, LMAN1L, LMAN2, LMAN2L, MCFD2, MIA2, MIA3, NAPA, NAPB, NAPG, NSF, PPP6C, PPP6R1, PPP6R3, PREB, RAB1A, RAB1B, SAR1B, SCFD1, SEC13, SEC16A, SEC16B, SEC22A, SEC22B, SEC22C, SEC23A, SEC23IP, SEC24A, SEC24B, SEC24C, SEC24D, SEC31A, SEC31B, SERPINA1, SPTA1, SPTAN1, SPTB, SPTBN1, SPTBN2, SPTBN4, SPTBN5, STX17, STX5, TBC1D20, TFG, TGFA, TMED10, TMED2, TMED3, TMED7, TMED9, TMEM115, TRAPPC1, TRAPPC10, TRAPPC2, TRAPPC2L, TRAPPC3, TRAPPC4, TRAPPC5, TRAPPC6A, TRAPPC6B, TRAPPC9, USO1, YKT6